MNXR194138: reaction in the MetaNetX namespace

Reaction: UDP (MNXM1102128) + flavokermesate 7-C-beta-D-glucoside (MNXM1114769) + 2 H(+) (MNXM1) = flavokermesate (MNXM127189) + UDP-alpha-D-glucose (MNXM1364019)
Mass and charge balanced.
Compounds:
- UDP (MNXM1102128; chebi:58223), C9H11N2O12P2, charge -3, SMILES O=C1C=CN([C@@H]2O[C@H](COP(=O)([O-])OP(=O)([O-])[O-])[C@@H](O)[C@H]2O)C(=O)N1
- flavokermesate 7-C-beta-D-glucoside (MNXM1114769; chebi:149533), C22H18O12, charge -2, SMILES CC1=C(C(=O)[O-])C(O)=CC2=C1C(=O)C1=C(O)C([C@@H]3O[C@H](CO)[C@@H](O)[C@H](O)[C@H]3O)=C([O-])C=C1C2=O
- H(+) (MNXM1; mnx:PROTON), H, charge 1, SMILES [H+]
- flavokermesate (MNXM127189; chebi:149532), C16H9O7, charge -1, SMILES CC1=C(C(=O)[O-])C(O)=CC2=C1C(=O)C1=C(C=C(O)C=C1O)C2=O
- UDP-alpha-D-glucose (MNXM1364019; chebi:58885), C15H22N2O17P2, charge -2, SMILES O=C1C=CN([C@@H]2O[C@H](COP(=O)([O-])OP(=O)([O-])O[C@H]3O[C@H](CO)[C@@H](O)[C@H](O)[C@H]3O)[C@@H](O)[C@H]2O)C(=O)N1
EC numbers: 2.4.1.M65

The same reaction in each source database:
- MetaCyc RXN-21544: UDP-alpha-D-glucose + flavokermesate => flavokermesate-7-C-glucoside + UDP + H+
- Rhea 63756: flavokermesate + UDP-alpha-D-glucose = flavokermesate 7-C-beta-D-glucoside + UDP + 2 H(+)
